Protein: cds1
Organism: Schizosaccharomyces pombe
Source: Gene Ontology annotations (PomBase)
Regulator gene: SPCC18B5.11c, replication checkpoint kinase cds1

Targets (7):
- hsk1 (SPBC776.12c), Dbf4(Dfp1)-dependent protein kinase Hsk1: target of protein serine/threonine kinase activity, experiment, PMID 11027263
- wee1 (SPCC18B5.03), protein kinase Wee1: target of protein serine/threonine kinase activity, direct assay, during or as part of mitotic DNA replication checkpoint signaling, PMID 11313465; target of protein serine/threonine kinase activity, direct assay, PMID 19357077
- cds1 (SPCC18B5.11c), replication checkpoint kinase cds1: target of protein serine/threonine kinase activity, direct assay, PMID 16618806
- mus81 (SPCC4G3.05c), Holliday junction resolvase subunit Mus81: target of protein serine/threonine kinase activity, direct assay, PMID 21084840
- dna2 (SPBC16D10.04c), DNA replication endonuclease-helicase Dna2: target of protein serine/threonine kinase activity, direct assay, PMID 22682245
- rgf1 (SPCC645.07), RhoGEF family guanine nucleotide exchange factor Rgf1: target of protein serine/threonine kinase activity, direct assay, during or as part of mitotic intra-S DNA damage checkpoint signaling, PMID 24478458
- cdc25 (SPAC24H6.05), protein tyrosine phosphatase Cdc25: target of protein serine/threonine kinase activity, direct assay, PMID 9774107
